Reaction catalysed:
- Watasenia luciferin + O2 = oxidized Watasenia luciferin + hnu + CO2
Rhea reactions: Watasenia luciferin + O2 = oxidized Watasenia luciferin + hnu + CO2 (RHEA:18057)

This is EC 1.13.12.8, Watasenia-luciferin 2-monooxygenase.
Other names: luciferase; Watasenia-type luciferase
Class: Oxidoreductases (EC 1.-.-.-) > Acting on single donors with incorporation of molecular oxygen (oxygenases). The oxygen incorporated need not be derived from O2 (EC 1.13.-.-) > With incorporation of one atom of oxygen (internal monooxygenases or internal mixed function oxidases) (EC 1.13.12.-)
Comments:
- The enzyme may be assayed by measurement of light emission.
